# PKC gamma

Organism: Homo sapiens
Source: Phospho.ELM

Substrates and sites (2):
- KCNC4 (potassium voltage-gated channel subfamily C member 4): S8 MISSVCVSSYRGRKSGNK; S9 MISSVCVSSYRGRKSGNKP; S15 VCVSSYRGRKSGNKPPSKTCL; S21 RGRKSGNKPPSKTCLKEEMAK; PMID 9649584
- RPS6KB2 (ribosomal protein S6 kinase B2): S473 PIRPPSGTKKSKRGRGRPGR; PMID 12529391
